Organism: Mus musculus
Source: PhosphoSitePlus regulatory sites

Modified sites with a known effect (1):
- S187 phosphorylation: SEYSASSsEDDEEAT | function: intracellular localization | process: cell cycle regulation; transcription, induced | note: DNA replication induced | PMID 21947279

Protein: Orc2 (origin recognition complex, subunit 2)
Protein type: DNA replication
UniProt: Q60862
